gemin2 (ZFIN:ZDB-GENE-030131-3756)
GO-CAM causal activity model. Organism: Danio rerio.

Annotated activities:
- gemin2 has no recorded molecular function [GO_REF:0000015]
- gemin2 acts causally upstream of or within axon extension [PMID 16204184]